Organism: Homo sapiens
Source: UniProt keyword, keyword

Members (8):
- ACTC1, CITED2, GATA4, GATA6, MYH6, NKX2-5, TBX20, TLL1

Category: Atrial septal defect